Organism: Homo sapiens
Source: CollecTRI2
Regulator class: DNA-binding transcription factor
Content: signed links from curated resources and from text mining of abstracts (ExTRI2); counts in brackets are statements of an increase or a decrease

Activated targets (16):
- AKT1 (AKT serine/threonine kinase 1): ExTRI2; PMID 32721948
- AURKA (aurora kinase A): ExTRI2; PMID 21059223
- CDH2 (cadherin 2): ExTRI2; PMID 26198954
- CDKN1A (cyclin dependent kinase inhibitor 1A): ExTRI2; PMID 27792410
- CREB1 (cAMP responsive element binding protein 1): ExTRI2; PMID 28607476
- CYP19A1 (cytochrome P450 family 19 subfamily A member 1): ExTRI2; PMID 28607476
- ERBB3 (erb-b2 receptor tyrosine kinase 3): ExTRI2; PMID 20661224
- FTO (FTO alpha-ketoglutarate dependent dioxygenase): ExTRI2 (2 up, 0 down); PMID 31037292
- GREB1 (growth regulating estrogen receptor binding 1): ExTRI2; PMID 24973012
- MTA2 (metastasis associated 1 family member 2): ExTRI2; PMID 35809308
- MTA3 (metastasis associated 1 family member 3): ExTRI2; PMID 35809308
- SNAI1 (snail family transcriptional repressor 1): ExTRI2; PMID 35809308
- TERF2 (telomeric repeat binding factor 2): ExTRI2; PMID 15735711
- TGFB1 (transforming growth factor beta 1): ExTRI2 (2 up, 0 down); PMID 27090737, 24615544
- TGFB2 (transforming growth factor beta 2): ExTRI2 (3 up, 0 down); PMID 22593193, 27090737
- TGFB3 (transforming growth factor beta 3): ExTRI2; PMID 22593193

Repressed targets (15):
- SOX2 (SRY-box transcription factor 2): ExTRI2; PMID 26526723
- MYC (MYC proto-oncogene, bHLH transcription factor): ExTRI2 (2 up, 1 down); PMID 26198954, 26526723
- EPB41L4A (erythrocyte membrane protein band 4.1 like 4A): ExTRI2; PMID 30764831
- CDH1 (cadherin 1): ExTRI2, TRRUST, NTNU Curated (0 up, 8 down); PMID 17130829, 21908891, 25281027, 26198954, 35809308, 30898548
- THBS1 (thrombospondin 1): ExTRI2 (0 up, 2 down); PMID 28607476
- GPM6A (glycoprotein M6A): ExTRI2; PMID 31037292
- MIR200C (microRNA 200c): ExTRI2; PMID 24615544
- PTGS2 (prostaglandin-endoperoxide synthase 2): ExTRI2; PMID 31454071
- CDKN2B (cyclin dependent kinase inhibitor 2B): ExTRI2, NTNU Curated (1 up, 6 down); PMID 18625718, 22560925
- KLF4 (KLF transcription factor 4): ExTRI2 (0 up, 2 down); PMID 27590511, 26526723
- LGALS4 (galectin 4): ExTRI2; PMID 18524818
- NANOG (Nanog homeobox): ExTRI2 (1 up, 2 down); PMID 35121826, 27590511, 26526723
- EEF1A2 (eukaryotic translation elongation factor 1 alpha 2): ExTRI2 (1 up, 1 down); PMID 18661515
- DENND1A (DENN domain containing 1A): ExTRI2 (0 up, 2 down); PMID 35668995
- CYP17A1 (cytochrome P450 family 17 subfamily A member 1): ExTRI2 (0 up, 2 down); PMID 35668995

Targets with no sign in the literature, given a positive sign by the database's default rules (7):
- LINC00111 (long independently transcribed non-coding RNA 111): ExTRI2; PMID 35687133
- RET (ret proto-oncogene): ExTRI2; PMID 20661224
- EZH2 (enhancer of zeste 2 polycomb repressive complex 2 subunit): ExTRI2; PMID 19242095
- ESR1 (estrogen receptor 1): ExTRI2; PMID 24962896
- BCL2L1 (BCL2 like 1): ExTRI2; PMID 22009326
- CCNL2 (cyclin L2): ExTRI2; PMID 21059223
- CDKN2A (cyclin dependent kinase inhibitor 2A): ExTRI2; PMID 31818950

Regulator: ZNF217 (zinc finger protein 217)
